Relations of Homo sapiens DMXL1 in Comparative Toxicogenomics Database, through Pathway Commons
Gene-to-gene relations here were derived automatically, often by joining two papers through a shared chemical. They need not mean that one gene acts on the other.

DMXL1 has its expression controlled by NOG [PMID 27188386].
DMXL1 is affected by (-)-epigallocatechin 3-gallate [PMID 22079256]; Aflatoxin B2 alpha [PMID 30157460]; Arsenic Trioxide [PMID 30093655]; Enterolactone [PMID 19167446]; FR900359 [PMID 37730182]; Lactic Acid [PMID 30851411]; Resveratrol [PMID 23557933]; acrylamide [PMID 32763439]; aflatoxin B1 [PMID 30157460]; all-trans-retinoic acid [PMID 30093655]; aristolochic acid A [PMID 33212167]; benzo[a]pyrene [PMID 20106945, 21632981]; bisphenol A [PMID 26063408, 32145629, 32528016, 36232920]; cadmium atom [PMID 35301059]; caffeine [PMID 35688186]; cisplatin [PMID 27392435]; clorgyline [PMID 19691856]; cobalt dichloride [PMID 19376846]; copper(II) sulfate [PMID 19549813]; coumestrol [PMID 19167446]; cyclosporin A [PMID 19770486, 25562108]; dicrotophos [PMID 28302478]; diethylstilbestrol [PMID 36621641]; dorsomorphin [PMID 27188386]; doxorubicin [PMID 29803840].
DMXL1 is affected by entinostat [PMID 26272509, 27188386]; hexadecanoic acid [PMID 28073184]; hydroquinone O-beta-D-glucopyranoside [PMID 17103032]; ketoconazole [PMID 36621641]; kojic acid [PMID 16595896]; panobinostat [PMID 33770205]; paracetamol [PMID 21420995]; potassium chromate [PMID 22079256]; quercetin [PMID 19207037, 21632981]; quinolin-8-ol [PMID 21632981]; trichostatin A [PMID 28542535]; vorinostat [PMID 33770205].